# urotensin 2 receptor
KEGG ortholog K04241
Symbol: UTS2R

Pathways:
  Neuroactive ligand-receptor interaction (map04080)

Functional classification:
  KEGG Orthology (KO) > Brite Hierarchies > Protein families: signaling and cellular processes > G protein-coupled receptors
  G protein-coupled receptors > Rhodopsin family > Peptide > Urotensin II

Genes in model organisms:
  Homo sapiens (human): UTS2R
  Mus musculus (house mouse): Uts2r
  Rattus norvegicus (rat): Uts2r
  Danio rerio (zebrafish): uts2r4, 110440145, uts2r1, uts2r5, uts2r3

Cross-references:
  GO: 0001604

References:
  Ames RS et al. Human urotensin-II is a potent vasoconstrictor and agonist for the orphan receptor GPR14. Nature 401:282-6 (1999) doi:10.1038/45809
